Curated chemical-gene interactions, Comparative Toxicogenomics Database
Organism: Mus musculus

The compound results in decreased activity of protein:
- Ddc (PMID 16415089)

Compound: 3-hydroxybenzylhydrazine (MeSH C004297)
